Riboflavin biosynthesis in Prochlorococcus marinus (strain MIT 9215)

Class: Cofactor biosynthesis

Sub-pathway: riboflavin from 2-hydroxy-3-oxobutyl phosphate and 5-amino-6-(D-ribitylamino)uracil
Step 1 of 2: 6,7-dimethyl-8-ribityllumazine synthase, gene ribH (P9215_19161), UniProt A8G7E8, EC 2.5.1.78
  (2S)-2-hydroxy-3-oxobutyl phosphate + 5-amino-6-(D-ribitylamino)uracil = 6,7-dimethyl-8-(1-D-ribityl)lumazine + phosphate + 2 H2O + H(+) [RHEA:26152]
  Evidence for the pathway: by sequence model
